Reaction: Gibberellin A4 (MNXM1364183) + CO2 (MNXM13) + NADP(+) (MNXM5) = gibberellin A14 (MNXM3604) + O2 (MNXM735438) + NADPH (MNXM738702)
Not balanced or not checked.
Compounds:
- Gibberellin A4 (MNXM1364183; keggC:C11864), C19H24O5, charge 0, SMILES C=C1C[C@]23C[C@H]1CC[C@H]2[C@@]12CC[C@H](O)[C@](C)(C(=O)O1)[C@H]2[C@@H]3C(=O)O
- CO2 (MNXM13; chebi:16526), CO2, charge 0, SMILES O=C=O
- NADP(+) (MNXM5; chebi:58349), C21H25N7O17P3, charge -3, SMILES NC(=O)C1=CC=C[N+]([C@@H]2O[C@H](COP(=O)([O-])OP(=O)([O-])OC[C@H]3O[C@@H](N4C=NC5=C4N=CN=C5N)[C@H](OP(=O)([O-])[O-])[C@@H]3O)[C@@H](O)[C@H]2O)=C1
- gibberellin A14 (MNXM3604; chebi:143961), C20H26O5, charge -2, SMILES C=C1C[C@]23C[C@H]1CC[C@H]2[C@]1(C)CC[C@H](O)[C@@](C)(C(=O)[O-])[C@H]1[C@@H]3C(=O)[O-]
- O2 (MNXM735438; chebi:15379), O2, charge 0, SMILES O=O
- NADPH (MNXM738702; chebi:57783), C21H26N7O17P3, charge -4, SMILES NC(=O)C1=CN([C@@H]2O[C@H](COP(=O)([O-])OP(=O)([O-])OC[C@H]3O[C@@H](N4C=NC5=C4N=CN=C5N)[C@H](OP(=O)([O-])[O-])[C@@H]3O)[C@@H](O)[C@H]2O)C=CC1

The same reaction in each source database:
- ModelSEED: NADPH + O2 + Gibberellin A14 = NADP + CO2 + 4 H+ + Gibberellin A4

Names: RXN-7619.c
EC numbers: 1.14.-.-
Source identifiers: ModelSEED rxn24332
MetaNetX MNXR176966
